Signed pathway graph from Reactome. Organism: Homo sapiens.

BMF is released or formed from BMF sequestered to dynein (DLC2)
BMF activates or gives rise to (+) BMF
phospho-dynein(DLC2) on microtubules is a complex of MAPK8, BMF sequestered to dynein (DLC2)

Genes (2): BMF, MAPK8

Pathway: Activation of BMF and translocation to mitochondria